Mechanisms underlying mTOR regulation in macrophage differentiation
Impact of immunosuppressants on tumor pulmonary metastasis: new insight into transplantation for hepatocellular carcinoma. Jinyan Chen, et al. Cancer Biol Med. 2024 Nov 15;21(11). PMC11667780, F3

The mechanisms underlying mTOR regulation in macrophage differentiation. TLRs on macrophages activate mTORC1 via the PI3K/AKT signaling pathway. Once activated, mTORC1 inhibits PI3K/AKT activity to prevent mTORC1 hyperactivation. Additionally, PI3K/AKT activates mTORC2 via the TSC1/TSC2 complex. Activated mTORC1 serves as a peripheral sensor for oxygen, amino acids, and glucose and functions as a peripheral sensor for oxygen and glucose. Under sufficient oxygen and nutrient levels, mTORC1 and mTORC2 upregulate HIF-1α and glycolysis, thereby driving M0 macrophage differentiation toward the M1 phenotype. In contrast, under oxygen and nutrient deficiency mTORC1 and mTORC2 upregulate FAO and OXPHOS processes, thereby facilitating the differentiation of M0 macrophages into the M2 phenotype. mTORis modulate macrophage differentiation within the tumor immune microenvironment, influencing immune responses and potentially affecting tumor progression via this mechanism. mTORC2, mechanistic target of rapamycin complex 2; TLR, toll-like receptor; TSC1, tuberous sclerosis complex 1; TSC2, tuberous sclerosis complex 2; PI3K, phosphoinositide 3-kinase; AKT, protein kinase B; FAO, fatty acid oxidation; OXPHOS, oxidative phosphorylation; mSIN1, mammalian stress-activated protein kinase-interacting protein 1

Candidate Homo sapiens genes, from OCR of the figure and alias matching: TSC1, TSC2, DEPTOR
